Reaction: (4Z,7Z,10Z,13Z,16Z,19Z)-docosahexaenoyl-CoA + FAD = FADH2 + 2 H(+) + 2,4,7,10,13,16,19-Docosaheptenoyl Coenzyme A
Mass and charge balanced.
Compounds:
- (4Z,7Z,10Z,13Z,16Z,19Z)-docosahexaenoyl-CoA (MNXM1104405; chebi:74298), C43H62N7O17P3S, charge -4, SMILES CC/C=C\C/C=C\C/C=C\C/C=C\C/C=C\C/C=C\CCC(=O)SCCNC(=O)CCNC(=O)[C@H](O)C(C)(C)COP(=O)([O-])OP(=O)([O-])OC[C@H]1O[C@@H](N2C=NC3=C2N=CN=C3N)[C@H](O)[C@@H]1OP(=O)([O-])[O-]
- FAD (MNXM1364149; chebi:57692), C27H33N9O15P2, charge 0, SMILES CC1=CC2=C(C=C1C)N(C[C@H](O)[C@H](O)[C@H](O)COP(=O)(O)OP(=O)(O)OC[C@H]1O[C@@H](N3C=NC4=C3N=CN=C4N)[C@H](O)[C@@H]1O)C1=NC(=O)NC(=O)C1=N2
- FADH2 (MNXM1105762; chebi:58307), C27H33N9O15P2, charge -2, SMILES CC1=CC2=C(C=C1C)N(C[C@H](O)[C@H](O)[C@H](O)COP(=O)([O-])OP(=O)([O-])OC[C@H]1O[C@@H](N3C=NC4=C3N=CN=C4N)[C@H](O)[C@@H]1O)C1=C(N2)C(=O)NC(=O)N1
- H(+) (MNXM1; mnx:PROTON), H, charge 1, SMILES [H+]
- 2,4,7,10,13,16,19-Docosaheptenoyl Coenzyme A (MNXM744691; biggM:docohepcoa), C43H60N7O17P3S, charge -4, SMILES CC/C=C/C/C=C\C/C=C/C/C=C/C/C=C/C/C=C/C=C/C(=O)SCCNC(=O)CCNC(=O)[C@H](O)C(C)(C)COP(=O)([O-])OP(=O)([O-])OC[C@H]1O[C@@H](N2C=NC3=C(N)N=CN=C32)[C@H](O)[C@@H]1OP(=O)([O-])[O-]

The same reaction in each source database:
- BiGG: Flavin adenine dinucleotide reduced + 2,4,7,10,13,16,19-Docosaheptenoyl Coenzyme A = Flavin adenine dinucleotide oxidized + Cervonyl coenzyme A

Names: Fatty Acid Beta Oxidation (C22:6->C22:7), Mitochondrial

Source identifiers: BiGG FAOXC226C227m
MetaNetX MNXR157393
